# References for The CRISPR Effector, an Ion Channel Protein, Cam1 (Cam1) Family (TC 1.A.147)

Baca, C.F., Y. Yu, J.T. Rostøl, P. Majumder, D.J. Patel, and L.A. Marraffini. (2024). The CRISPR effector Cam1 mediates membrane depolarization for phage defence. Nature 625: 797-804.